Curated chemical-gene interactions, Comparative Toxicogenomics Database
Organism: Coturnix japonica

The compound results in increased activity of protein:
- AHR (PMID 22923492)

The compound results in decreased expression of mRNA:
- CYP1A1 (PMID 20821598)

The compound results in increased expression of mRNA:
- CYP1A1 (PMID 19884122)

Compound: 2,3,4,7,8-pentachlorodibenzofuran (MeSH C038890)
